Organism: Mus musculus

Ligands in cell-cell communication lists:
Cd40lg (CD40 ligand): listed by Yuzwa 2016

Receptor: Cd5l
Protein name: CD5 antigen-like